conserved hypothetical protein (PA4656)

Organism: Pseudomonas aeruginosa PAO1
Location: Cytoplasmic
Specific function: catalytic activity, coenzyme binding

Gene Ontology
Function: catalytic activity; coenzyme binding